Rosuvastatin Calcium
Rattus, Comparative Toxicogenomics Database, MeSH D000068718

Interactions in context:
- Rosuvastatin Calcium inhibits the reaction [ABCB11 protein affects the import of Taurocholic Acid] (PMID 15901796)
